Plp2: innate immunity interactions
Curated in InnateDB. Organism: Mus musculus.

- Stat4 interacts with Plp2 (transcriptional regulation; Plp2 dna). chromatin immunoprecipitation array, CD4-positive helper T cell, PMID 19710469